EC 2.3.1.129: acyl-[acyl-carrier-protein]-UDP-N-acetylglucosamine O-acyltransferase (BRENDA) (part 1 of 3)
Reaction: (R)-3-hydroxytetradecanoyl-[acyl-carrier protein] + UDP-N-acetyl-alpha-D-glucosamine = an [acyl-carrier protein] + UDP-3-O-[(3R)-3-hydroxytetradecanoyl]-N-acetyl-alpha-D-glucosamine
Class: Transferases > Acyltransferases > Transferring groups other than aminoacyl groups
Synonyms: acyltransferase, uridine diphosphoacetylglucosamine, LiLpxA, LpxA, type II ACP-dependent UDP-N-acetylglucosamine acyltransferase, type II acyl carrier protein-dependent UDP-N-acetylglucosamine acyltransferase, UDP-N-acetylglucosamine 3-O-acyltransferase, UDP-N-acetylglucosamine acyltransferase, uridine diphosphoacetylglucosamine acyltransferase
MetaCyc pathways: lipid IVA biosynthesis (E. coli); lipid IVA biosynthesis (H. pylori); lipid IVA biosynthesis (P. gingivalis); lipid IVA biosynthesis (P. putida); lipid IVA biosynthesis (Vibrio cholerae serogroup O1 El Tor); lipid IVA biosynthesis (generic)
KEGG pathways: Lipopolysaccharide biosynthesis
BRENDA pathways: lipid A biosynthesis

Anderson, M.S.; Bulawa, C.E.; Raetz, C.R. The biosynthesis of gram-negative endotoxin. Formation of lipid A precursors from UDP-GlcNAc in extracts of Escherichia coli (1985), J. Biol. Chem., 260, 15536-15541.
Organisms: Escherichia coli, Escherichia coli JB1104
Protein: K12 wild-type; strains JB1104; R477, R477/pTIH1, MI6383 [Escherichia coli]; strains JB1104 [Escherichia coli JB1104]
Substrates and products: (R,S)-3-hydroxytetradecanoyl-[acyl-carrier protein] + UDP-N-acetyl-alpha-D-glucosamine -> [acyl-carrier protein] + UDP-3-O-(3-hydroxytetradecanoyl)-N-acetyl-alpha-D-glucosamine (no substrates are UDPglucosamine, UDP-N-(R)-3-hydroxymyristoylglucosamine, ADP-N-acetylglucosamine, GDP-N-acetylglucosamine, CDP-N-acetylglucosamine, (R)-3-hydroxytetradecanoyl-CoA, or palmitoyl-CoA, myristoyl-[acyl-carrier-protein], and palmitoyl-[acyl-carrier-protein]) [Escherichia coli, Escherichia coli JB1104]

Anderson, M.S.; Raetz, C.R. UDP-N-acetylglucosamine 3-O-acyltransferase from Escherichia coli (1992), Methods Enzymol., 209, 449-454.
Organisms: Escherichia coli
Protein: MC1061/pSR1 (overproducing strain harbouring plasmid pSR1)
Natural substrates and products: (R)-3-hydroxytetradecanoyl-[acyl-carrier protein] + UDP-N-acetyl-alpha-D-glucosamine -> [acyl-carrier protein] + UDP-3-O-(3-hydroxytetradecanoyl)-N-acetyl-alpha-D-glucosamine (essential for cell growth of gram-negative bacteria); (R)-3-hydroxytetradecanoyl-[acyl-carrier protein] + UDP-N-acetyl-alpha-D-glucosamine -> [acyl-carrier protein] + UDP-3-O-(3-hydroxytetradecanoyl)-N-acetyl-alpha-D-glucosamine (involved with EC 2.4.1.182 and 2.7.1.130 in the biosynthesis of the phosphorylated glycolipid and outer membrane component, Lipid A); (R)-3-hydroxytetradecanoyl-[acyl-carrier protein] + UDP-N-acetyl-alpha-D-glucosamine -> [acyl-carrier protein] + UDP-3-O-(3-hydroxytetradecanoyl)-N-acetyl-alpha-D-glucosamine (initial reaction in lipid A biosynthesis)
Substrates and products: (R)-3-hydroxytetradecanoyl-[acyl-carrier protein] + UDP-N-butyrylglucosamine -> [acyl-carrier protein] + UDP-3-O-(3-hydroxytetradecanoyl)-N-butyrylglucosamine (transacylation at 8% the rate of the reaction with UDP-N-acetylglucosamine); (R)-3-hydroxytetradecanoyl-[acyl-carrier protein] + UDP-N-propionyl-alpha-D-glucosamine -> [acyl-carrier protein] + UDP-3-O-(3-hydroxytetradecanoyl)-N-propionyl-alpha-D-glucosamine (transacylation at 22% the rate of the reaction with UDP-N-acetylglucosamine); (R,S)-3-hydroxydodecanoyl-[acyl-carrier protein] + UDP-N-acetyl-alpha-D-glucosamine -> [acyl-carrier protein] + UDP-3-O-(3-hydroxydodecanoyl)-N-acetyl-alpha-D-glucosamine (i.e. 3-hydroxylauroyl-[acyl-carrier-protein], poor substrate); (R,S)-3-hydroxytetradecanoyl-[acyl-carrier protein] + UDP-N-acetyl-alpha-D-glucosamine -> [acyl-carrier protein] + UDP-3-O-(3-hydroxytetradecanoyl)-N-acetyl-alpha-D-glucosamine (no substrates are UDPglucosamine, UDP-N-(R)-3-hydroxymyristoylglucosamine, ADP-N-acetylglucosamine, GDP-N-acetylglucosamine, CDP-N-acetylglucosamine, (R)-3-hydroxytetradecanoyl-CoA, or palmitoyl-CoA, myristoyl-[acyl-carrier-protein], and palmitoyl-[acyl-carrier-protein]); (S)-3-hydroxytetradecanoyl-[acyl-carrier protein] + UDP-N-acetyl-alpha-D-glucosamine -> [acyl-carrier protein] + UDP-3-O-(3-hydroxytetradecanoyl)-N-acetyl-alpha-D-glucosamine (transacylation at 7% the rate of (R)-enantiomer)
Inhibitors (-): no inhibition by N-ethylmaleimide, UDP-2,3-diacyl-N-glucosamine, lipid X, lipid IVA, 3-deoxy-D-mannooctulosonate, octyl-beta-D-glucoside
Specific activity: 2.92 µmol/min/mg
Localisation: soluble
Subunits: x * 27000, calculated from nucleotide sequence
Molecular weight: 27000 Da (x * 27000, calculated from nucleotide sequence)
Temperature optimum: 30 °C (assay at)
Thermal stability: 60 °C (20 min stable); 100 °C (inactivation after 10 min)
Stability: freeze-thawing inactivates
Storage: -80°C, flash-frozen in liquid nitrogen, at least 3 months; 4°C, several days
Purification: partial, overproducing strain MC1061/pSR1

Anderson, M.S.; Raetz, C.R. Biosynthesis of lipid A precursors in Escherichia coli. A cytoplasmic acyltransferase that converts UDP-N-acetylglucosamine to UDP-3-O-(R-3-hydroxymyristoyl)-N-acetylglucosamine (1987), J. Biol. Chem., 262, 5159-5169.
Organisms: Escherichia coli, Escherichia coli JB1104, Escherichia coli W3106
Protein: K12 wild-type; MC1061/pSR1 (overproducing strain harbouring plasmid pSR1); strains JB1104; W3106 [Escherichia coli]; strains JB1104 [Escherichia coli JB1104]; W3106 [Escherichia coli W3106]
Natural substrates and products: (R)-3-hydroxytetradecanoyl-[acyl-carrier protein] + UDP-N-acetyl-alpha-D-glucosamine -> [acyl-carrier protein] + UDP-3-O-(3-hydroxytetradecanoyl)-N-acetyl-alpha-D-glucosamine (initial reaction in lipid A biosynthesis) [Escherichia coli, Escherichia coli W3106, Escherichia coli JB1104]
Substrates and products: (R,S)-3-hydroxytetradecanoyl-[acyl-carrier protein] + UDP-N-acetyl-alpha-D-glucosamine -> [acyl-carrier protein] + UDP-3-O-(3-hydroxytetradecanoyl)-N-acetyl-alpha-D-glucosamine [Escherichia coli, Escherichia coli W3106, Escherichia coli JB1104]
Inhibitors (-): no inhibition by N-ethylmaleimide, UDP-2,3-diacyl-N-glucosamine, lipid X, lipid IVA, 3-deoxy-D-mannooctulosonate, octyl-beta-D-glucoside [Escherichia coli]; Triton X-100 [Escherichia coli]
Specific activity: 2.92 µmol/min/mg [Escherichia coli]
Thermal stability: 60 °C (20 min stable) [Escherichia coli]; 100 °C (inactivation after 10 min) [Escherichia coli]

Anderson, M.S.; Bull, H.G.; Galloway, S.M.; Kelly, T.M.; Mohan, S.; Radika, K.; Raetz, C.R. UDP-N-acetylglucosamine acyltransferase of Escherichia coli. The first step of endotoxin biosynthesis is thermodynamically unfavorable (1993), J. Biol. Chem., 268, 19858-19865.
Organisms: Escherichia coli
Protein: MC1061/pSR1 (overproducing strain harbouring plasmid pSR1)
Substrates and products: (R,S)-3-hydroxytetradecanoyl-[acyl-carrier protein] + UDP-N-acetyl-alpha-D-glucosamine <=> [acyl-carrier protein] + UDP-3-O-(3-hydroxytetradecanoyl)-N-acetyl-alpha-D-glucosamine (no substrates are UDPglucosamine, UDP-N-(R)-3-hydroxymyristoylglucosamine, ADP-N-acetylglucosamine, GDP-N-acetylglucosamine, CDP-N-acetylglucosamine, (R)-3-hydroxytetradecanoyl-CoA, or palmitoyl-CoA, myristoyl-[acyl-carrier-protein], and palmitoyl-[acyl-carrier-protein]); (R,S)-3-hydroxytetradecanoyl-[acyl-carrier protein] + UDP-N-acetyl-alpha-D-glucosamine <=> [acyl-carrier protein] + UDP-3-O-(3-hydroxytetradecanoyl)-N-acetyl-alpha-D-glucosamine (high specificity with respect to acyl-donor, equilibrium constant favors thioester acyl carrier substrate)
Metals and ions: KCl (slight activation at 0.25 M); LiCl (slight activation at 0.25 M); NaCl (slight activation at 0.25 M)
Inhibitors (-): KCl (0.5 M); LiCl (0.5 M); no inhibition by N-ethylmaleimide, UDP-2,3-diacyl-N-glucosamine, lipid X, lipid IVA, 3-deoxy-D-mannooctulosonate, octyl-beta-D-glucoside; myristoyl-[acyl-carrier protein]; NaCl (0.5 M)
KM: 0.0016 mM for (R)-3-hydroxytetradecanoyl-[acyl-carrier protein]; 0.099 mM for UDP-N-acetylglucosamine
Specific activity: 12.3 µmol/min/mg
Localisation: soluble
Subunits: x * 27000, calculated from nucleotide sequence; dimer or trimer (alpha2, 2 * 30000, SDS-PAGE); trimer (alpha3, 3 * 30000, SDS-PAGE)
Molecular weight: 27000 Da (x * 27000, calculated from nucleotide sequence); 30000 Da (alpha2, 2 * 30000, SDS-PAGE); 30000 Da (alpha3, 3 * 30000, SDS-PAGE); 90000 Da (gel filtration)
pH optimum: 6.8-8.2 (broad)
Temperature optimum: 30 °C (assay at)
Stability: bovine serum albumin prevents denaturation

Williamson, J.M.; Anderson, M.S.; Raetz, C.R. Acyl-acyl carrier protein specificity of UDP-GlcNAc acyltransferases from gram-negative bacteria: relationship to lipid A structure (1991), J. Bacteriol., 173, 3591-3596.
Organisms: Acinetobacter calcoaceticus, Cereibacter sphaeroides, Citrobacter freundii, Klebsiella aerogenes, Klebsiella oxytoca, Proteus mirabilis, Pseudomonas aeruginosa, Serratia marcescens, Escherichia coli, Escherichia coli JB1104, Escherichia coli SM105
Protein: SM105; strains JB1104 [Escherichia coli]; strains JB1104 [Escherichia coli JB1104]; SM105 [Escherichia coli SM105]
Natural substrates and products: (R)-3-hydroxytetradecanoyl-[acyl-carrier protein] + UDP-N-acetyl-alpha-D-glucosamine -> [acyl-carrier protein] + UDP-3-O-(3-hydroxytetradecanoyl)-N-acetyl-alpha-D-glucosamine [Escherichia coli, Cereibacter sphaeroides, Klebsiella aerogenes, Pseudomonas aeruginosa, Acinetobacter calcoaceticus, Serratia marcescens, Proteus mirabilis, Citrobacter freundii, Klebsiella oxytoca, Escherichia coli SM105, Escherichia coli JB1104]
Substrates and products: (R,S)-3-hydroxydodecanoyl-[acyl-carrier protein] + UDP-N-acetyl-alpha-D-glucosamine -> [acyl-carrier protein] + UDP-3-O-(3-hydroxydodecanoyl)-N-acetyl-alpha-D-glucosamine [Escherichia coli, Cereibacter sphaeroides, Escherichia coli SM105, Escherichia coli JB1104]; (R,S)-3-hydroxydodecanoyl-[acyl-carrier protein] + UDP-N-acetyl-alpha-D-glucosamine -> [acyl-carrier protein] + UDP-3-O-(3-hydroxydodecanoyl)-N-acetyl-alpha-D-glucosamine (main activity in crude extracts) [Pseudomonas aeruginosa, Acinetobacter calcoaceticus]; (R,S)-3-hydroxytetradecanoyl-[acyl-carrier protein] + UDP-N-acetyl-alpha-D-glucosamine -> [acyl-carrier protein] + UDP-3-O-(3-hydroxytetradecanoyl)-N-acetyl-alpha-D-glucosamine [Escherichia coli, Cereibacter sphaeroides, Klebsiella aerogenes, Pseudomonas aeruginosa, Acinetobacter calcoaceticus, Serratia marcescens, Proteus mirabilis, Citrobacter freundii, Klebsiella oxytoca, Escherichia coli SM105, Escherichia coli JB1104]

Vaara, M. Eight bacterial proteins, including UDP-N-acetylglucosamine acyltransferase (LpxA) and three other transferases of Escherichia coli, consist of a six-residue periodicity theme (1992), FEMS Microbiol. Lett., 97, 249-254.
Organisms: Escherichia coli
Substrates and products: (R,S)-3-hydroxytetradecanoyl-[acyl-carrier protein] + UDP-N-acetyl-alpha-D-glucosamine <=> [acyl-carrier protein] + UDP-3-O-(3-hydroxytetradecanoyl)-N-acetyl-alpha-D-glucosamine

Raetz, C.R.H.; Roderick, S.L. A left-handed parallel beta helix in the structure of UDP-N-acetylglucosamine acyltransferase (1995), Science, 270, 997-1000.
Organisms: Escherichia coli
Natural substrates and products: (R)-3-hydroxytetradecanoyl-[acyl-carrier protein] + UDP-N-acetyl-alpha-D-glucosamine -> [acyl-carrier protein] + UDP-3-O-(3-hydroxytetradecanoyl)-N-acetyl-alpha-D-glucosamine (involved with EC 2.4.1.182 and 2.7.1.130 in the biosynthesis of the phosphorylated glycolipid and outer membrane component, Lipid A)
Substrates and products: (R,S)-3-hydroxytetradecanoyl-[acyl-carrier protein] + UDP-N-acetyl-alpha-D-glucosamine -> [acyl-carrier protein] + UDP-3-O-(3-hydroxytetradecanoyl)-N-acetyl-alpha-D-glucosamine

Sorensen, P.G.; Lutkenhaus, J.; Young, K.; Eveland, S.S.; Anderson, M.S.; Raetz, C.R.H. Regulation of UDP-3-O-[R-3-hydroxymyristoyl]-N-acetylglucosamine deacetylase in Escherichia coli. The second enzymic step of lipid A biosynthesis (1996), J. Biol. Chem., 271, 25898-25905.
Organisms: Escherichia coli, Escherichia coli SM105
Protein: SM105; SM 101, SM 108 [Escherichia coli]; SM105 [Escherichia coli SM105]
Substrates and products: (R,S)-3-hydroxytetradecanoyl-[acyl-carrier protein] + UDP-N-acetyl-alpha-D-glucosamine -> [acyl-carrier protein] + UDP-3-O-(3-hydroxytetradecanoyl)-N-acetyl-alpha-D-glucosamine [Escherichia coli, Escherichia coli SM105]
Specific activity: 0.00003 µmol/min/mg (SM 101) [Escherichia coli]; 0.00007 µmol/min/mg (SM 108) [Escherichia coli]; 0.0015 µmol/min/mg (SM 105) [Escherichia coli]

Wyckoff, T.J.O.; Raetz, C.R.H. The active site of Escherichia coli UDP-N-acetylglucosamine acyltransferase. Chemical modification and site-directed mutagenesis (1999), J. Biol. Chem., 274, 27047-27055.
Organisms: Escherichia coli
Substrates and products: (R,S)-3-hydroxytetradecanoyl-[acyl-carrier protein] + UDP-N-acetyl-alpha-D-glucosamine <=> [acyl-carrier protein] + UDP-3-O-(3-hydroxytetradecanoyl)-N-acetyl-alpha-D-glucosamine
Inhibitors (-): diethyldicarbonate; Phenylglyoxal; pyridoxal 5'-phosphate/sodium borohydride
KM: 0.82 mM for UDP-N-acetylglucosamine (wild-type); 7 mM for UDP-N-acetylglucosamine (K76R); 15 mM for UDP-N-acetylglucosamine (K76A)
kcat: 7.17 s-1 for UDP-N-acetylglucosamine (wild-type); 9.83 s-1 for UDP-N-acetylglucosamine (K76R); 10.5 s-1 for UDP-N-acetylglucosamine (K76A)
Variants: H122A (lower specific activity than wild-type); H122N (lower specific activity than wild-type); H125A (lower specific activity than wild-type); H125N (lower specific activity than wild-type); H144A (lower specific activity than wild-type); H144N (lower specific activity than wild-type); H160A (lower specific activity than wild-type); H160F (lower specific activity than wild-type); K76A (lower specific activity than wild-type); K76R (lower specific activity than wild-type)
Subunits: trimer

Odegaard, T.J.; Kaltashov, I.A.; Cotter, R.J.; Steeghs, L.; Van Der Ley, P.; Khan, S.; Maskell, D.J.; Raetz, C.R.H. Shortened hydroxyacyl chains on lipid A of Escherichia coli cells expressing a foreign UDP-N-acetylglucosamine O-acyltransferase (1997), J. Biol. Chem., 272, 19688-19696.
Organisms: Escherichia coli, Neisseria meningitidis
Natural substrates and products: (R)-3-hydroxytetradecanoyl-[acyl-carrier protein] + UDP-N-acetyl-alpha-D-glucosamine -> [acyl-carrier protein] + UDP-3-O-(3-hydroxytetradecanoyl)-N-acetyl-alpha-D-glucosamine [Escherichia coli, Neisseria meningitidis]
Substrates and products: (R,S)-3-hydroxydodecanoyl-[acyl-carrier protein] + UDP-N-acetyl-alpha-D-glucosamine -> [acyl-carrier protein] + UDP-3-O-(3-hydroxydodecanoyl)-N-acetyl-alpha-D-glucosamine [Escherichia coli, Neisseria meningitidis]; (R,S)-3-hydroxylauroyl-[acyl-carrier protein] + UDP-N-acetyl-alpha-D-glucosamine -> [acyl-carrier protein] + UDP-3-O-(3-hydroxylauroyl)-N-acetyl-alpha-D-glucosamine [Escherichia coli, Neisseria meningitidis]; (R,S)-3-hydroxymyristoyl-[acyl-carrier protein] + UDP-N-acetyl-alpha-D-glucosamine -> [acyl-carrier protein] + UDP-3-O-(3-hydroxymyristoyl)-N-acetyl-alpha-D-glucosamine [Escherichia coli, Neisseria meningitidis]; (R,S)-3-hydroxytetradecanoyl-[acyl-carrier protein] + UDP-N-acetyl-alpha-D-glucosamine -> [acyl-carrier protein] + UDP-3-O-(3-hydroxytetradecanoyl)-N-acetyl-alpha-D-glucosamine [Escherichia coli, Neisseria meningitidis]
Specific activity: 0.000055 µmol/min/mg (S)-3-hydroxymyristoyl-[acyl-carrier-protein] as substrate) [Neisseria meningitidis]; 0.000067 µmol/min/mg (S)-3-hydroxymyristoyl-[acyl-carrier-protein] as substrate) [Escherichia coli]; 0.00007 µmol/min/mg (S)-3-hydroxydecanoyl-[acyl-carrier-protein] as substrate) [Escherichia coli]; 0.000247 µmol/min/mg (S)-3-hydroxydecanoyl-[acyl-carrier-protein] as substrate) [Neisseria meningitidis]; 0.00139 µmol/min/mg (S)-3-hydroxylauroyl-[acyl-carrier-protein] as substrate) [Escherichia coli]; 0.00325 µmol/min/mg (S)-3-hydroxylauroyl-[acyl-carrier-protein] as substrate) [Neisseria meningitidis]
Cloning: expression in Escherichia coli [Neisseria meningitidis]

Wyckoff, T.J.O.; Lin, S.; Cotter, R.J.; Dotson, G.D.; Raetz, C.R.H. Hydrocarbon rulers in UDP-N-acetylglucosamine acyltransferases (1998), J. Biol. Chem., 273, 32369-32372.
Organisms: Escherichia coli, Pseudomonas aeruginosa
Substrates and products: (R,S)-3-hydroxydodecanoyl-[acyl-carrier protein] + UDP-N-acetyl-alpha-D-glucosamine -> [acyl-carrier protein] + UDP-3-O-(3-hydroxydodecanoyl)-N-acetyl-alpha-D-glucosamine [Escherichia coli, Pseudomonas aeruginosa]; (R,S)-3-hydroxytetradecanoyl-[acyl-carrier protein] + UDP-N-acetyl-alpha-D-glucosamine -> [acyl-carrier protein] + UDP-3-O-(3-hydroxytetradecanoyl)-N-acetyl-alpha-D-glucosamine [Escherichia coli, Pseudomonas aeruginosa]
Specific activity: 0.00000002 µmol/min/mg (S)-3-hydroxytetradecanoyl-[acyl-carrier-protein] as substrate, pTO15) [Pseudomonas aeruginosa]; 0.00000014 µmol/min/mg (S)-3-hydroxydecanoyl-[acyl-carrier-protein] as substrate, pTO14) [Pseudomonas aeruginosa]; 0.00000028 µmol/min/mg (S)-3-hydroxydodecanoyl-[acyl-carrier-protein] as substrate, pTO15) [Pseudomonas aeruginosa]; 0.00000034 µmol/min/mg (S)-3-hydroxydodecanoyl-[acyl-carrier-protein] as substrate, pTO14) [Pseudomonas aeruginosa]; 0.000001 µmol/min/mg (S)-3-hydroxytetradecanoyl-[acyl-carrier-protein] as substrate, pTO9) [Pseudomonas aeruginosa]; 0.000001 µmol/min/mg (S)-3-hydroxydodecanoyl-[acyl-carrier-protein] as substrate, pTO202) [Pseudomonas aeruginosa]; 0.000003 µmol/min/mg (S)-3-hydroxydecanoyl-[acyl-carrier-protein] as substrate, pTO201) [Pseudomonas aeruginosa]; 0.000006 µmol/min/mg (S)-3-hydroxydecanoyl-[acyl-carrier-protein] as substrate, pTO10 and pTO105) [Escherichia coli]; 0.000007 µmol/min/mg (S)-3-hydroxydodecanoyl-[acyl-carrier-protein] as substrate, pTO10) [Escherichia coli]; 0.00001 µmol/min/mg (S)-3-hydroxytetradecanoyl-[acyl-carrier-protein] as substrate, pTO202) [Pseudomonas aeruginosa]; 0.000011 µmol/min/mg (S)-3-hydroxydecanoyl-[acyl-carrier-protein] as substrate, pTO15) [Pseudomonas aeruginosa]; 0.000014 µmol/min/mg (S)-3-hydroxytetradecanoyl-[acyl-carrier-protein] as substrate, pTO14) [Pseudomonas aeruginosa]; 0.000022 µmol/min/mg (S)-3-hydroxydecanoyl-[acyl-carrier-protein] as substrate, pTO105) [Escherichia coli]; 0.000023 µmol/min/mg (S)-3-hydroxydecanoyl-[acyl-carrier-protein] as substrate, pTO103) [Escherichia coli]; 0.000024 µmol/min/mg (S)-3-hydroxydodecanoyl-[acyl-carrier-protein] as substrate, pTO201) [Pseudomonas aeruginosa]; 0.000038 µmol/min/mg (S)-3-hydroxydecanoyl-[acyl-carrier-protein] as substrate, pTO202) [Pseudomonas aeruginosa]; 0.00004 µmol/min/mg (S)-3-hydroxydodecanoyl-[acyl-carrier-protein] as substrate, pTO9) [Pseudomonas aeruginosa]; 0.000054 µmol/min/mg (S)-3-hydroxydecanoyl-[acyl-carrier-protein] as substrate, pTO1) [Escherichia coli]; 0.00006 µmol/min/mg (S)-3-hydroxytetradecanoyl-[acyl-carrier-protein] as substrate, pTO101) [Escherichia coli]; 0.000068 µmol/min/mg (S)-3-hydroxytetradecanoyl-[acyl-carrier-protein] as substrate, pTO104) [Escherichia coli]; 0.000079 µmol/min/mg (S)-3-hydroxydecanoyl-[acyl-carrier-protein] as substrate, pTO101) [Escherichia coli]; 0.000087 µmol/min/mg (S)-3-hydroxytetradecanoyl-[acyl-carrier-protein] as substrate, pTO103) [Escherichia coli]; 0.0002 µmol/min/mg (S)-3-hydroxytetradecanoyl-[acyl-carrier-protein] as substrate, pTO102) [Escherichia coli]; 0.000347 µmol/min/mg (S)-3-hydroxytetradecanoyl-[acyl-carrier-protein] as substrate, pTO10) [Escherichia coli]; 0.00035 µmol/min/mg (S)-3-hydroxydecanoyl-[acyl-carrier-protein] as substrate, pTO104) [Escherichia coli]; 0.00053 µmol/min/mg (S)-3-hydroxytetradecanoyl-[acyl-carrier-protein] as substrate, pTO102) [Escherichia coli]; 0.001 µmol/min/mg (S)-3-hydroxydecanoyl-[acyl-carrier-protein] as substrate, pTO9) [Pseudomonas aeruginosa]; 0.001 µmol/min/mg (S)-3-hydroxydecanoyl-[acyl-carrier-protein] as substrate, pTO102) [Escherichia coli]; 0.0012 µmol/min/mg (S)-3-hydroxydodecanoyl-[acyl-carrier-protein] as substrate, pTO1) [Escherichia coli]; 0.0012 µmol/min/mg (S)-3-hydroxytetradecanoyl-[acyl-carrier-protein] as substrate, pTO201) [Pseudomonas aeruginosa]; 0.074 µmol/min/mg (S)-3-hydroxytetradecanoyl-[acyl-carrier-protein] as substrate, pTO1) [Escherichia coli]
Cloning: expression in Corynebacterium glutamicum [Escherichia coli]

Dotson, G.D.; Kaltashov, I.A.; Cotter, R.J.; Raetz, C.R.H. Expression cloning of a Pseudomonas gene encoding a hydroxydecanoyl-acyl carrier protein-dependent UDP-GlcNAc acyltransferase (1998), J. Bacteriol., 180, 330-337.
Organisms: Pseudomonas aeruginosa
Substrates and products: (R,S)-3-hydroxylauroyl-[acyl-carrier protein] + UDP-N-acetyl-alpha-D-glucosamine -> [acyl-carrier protein] + UDP-3-O-(3-hydroxylauroyl)-N-acetyl-alpha-D-glucosamine; (R,S)-3-hydroxytetradecanoyl-[acyl-carrier protein] + UDP-N-acetyl-alpha-D-glucosamine -> [acyl-carrier protein] + UDP-3-O-(3-hydroxytetradecanoyl)-N-acetyl-alpha-D-glucosamine; decanoyl-[acyl-carrier protein] + UDP-N-acetylglucosamine -> [acyl-carrier protein] + UDP-3-O-decanoyl-N-acetylglucosamine
Specific activity: 0.0000015 µmol/min/mg (decanoyl-[acyl-carrier-protein] as substrate); 0.0000032 µmol/min/mg (S)-3-hydroxylauroyl-[acyl-carrier-protein] as substrate); 0.011 µmol/min/mg (S)-3-hydroxydecanoyl-[acyl-carrier-protein] as substrate)
Cloning: expression in Escherichia coli

Sweet, C.R.; Preston, A.; Toland, E.; Ramirez, S.M.; Cotter, R.J.; Maskell, D.J.; Raetz, C.R.H. Relaxed acyl chain specificity of Bordetella UDP-N-acetylglucosamine acyltransferases (2002), J. Biol. Chem., 277, 18281-18290.
Organisms: Bordetella bronchiseptica, Bordetella parapertussis, Bordetella pertussis
Natural substrates and products: (R)-3-hydroxytetradecanoyl-[acyl-carrier protein] + UDP-N-acetyl-alpha-D-glucosamine -> [acyl-carrier protein] + UDP-3-O-(3-hydroxytetradecanoyl)-N-acetyl-alpha-D-glucosamine [Bordetella bronchiseptica, Bordetella pertussis]
Substrates and products: (R,S)-3-hydroxydodecanoyl-[acyl-carrier protein] + UDP-N-acetyl-alpha-D-glucosamine -> [acyl-carrier protein] + UDP-3-O-(3-hydroxydodecanoyl)-N-acetyl-alpha-D-glucosamine [Bordetella bronchiseptica, Bordetella pertussis, Bordetella parapertussis]; (R,S)-3-hydroxyhexadecanoyl-[acyl-carrier protein] + UDP-N-acetyl-alpha-D-glucosamine -> [acyl-carrier protein] + UDP-3-O-(3-hydroxyhexadecanoyl)-N-acetyl-alpha-D-glucosamine [Bordetella bronchiseptica, Bordetella pertussis]; (R,S)-3-hydroxytetradecanoyl-[acyl-carrier protein] + UDP-N-acetyl-alpha-D-glucosamine -> [acyl-carrier protein] + UDP-3-O-(3-hydroxytetradecanoyl)-N-acetyl-alpha-D-glucosamine [Bordetella bronchiseptica, Bordetella pertussis]
Specific activity: 0.00000072 µmol/min/mg (S)-3-hydroxyhexadecanoyl-[acyl-carrier-protein]) [Bordetella pertussis]; 0.000015 µmol/min/mg (S)-3-hydroxydodecanoyl-[acyl-carrier-protein]) [Bordetella parapertussis]; 0.00035 µmol/min/mg (S)-3-hydroxydodecanoyl-[acyl-carrier-protein]) [Bordetella pertussis]; 0.00047 µmol/min/mg (S)-3-hydroxydodecanoyl-[acyl-carrier-protein]) [Bordetella bronchiseptica]; 0.00059 µmol/min/mg (S)-3-hydroxydecanoyl-[acyl-carrier-protein]) [Bordetella parapertussis]; 0.00079 µmol/min/mg (S)-3-hydroxytetradecanoyl-[acyl-carrier-protein]) [Bordetella pertussis]; 0.00087 µmol/min/mg (S)-3-hydroxydecanoyl-[acyl-carrier-protein]) [Bordetella pertussis]; 0.001 µmol/min/mg (S)-3-hydroxytetradecanoyl-[acyl-carrier-protein]) [Bordetella bronchiseptica]; 0.0011 µmol/min/mg (S)-3-hydroxydecanoyl-[acyl-carrier-protein]) [Bordetella bronchiseptica]
Cloning: overexpression in Escherichia coli [Bordetella bronchiseptica, Bordetella pertussis, Bordetella parapertussis]

Sweet, C.R.; Lin, S.; Cotter, R.J.; Raetz, C.R.H. A Chlamydia trachomatis UDP-N-acetylglucosamine acyltransferase selective for myristoyl-acyl carrier protein. Expression in Escherichia coli and formation of hybrid lipid A species (2001), J. Biol. Chem., 276, 19565-19574.
Organisms: Chlamydia trachomatis
Substrates and products: (R,S)-3-hydroxymyristoyl-[acyl-carrier protein] + UDP-N-acetyl-alpha-D-glucosamine -> [acyl-carrier protein] + UDP-3-O-(3-hydroxymyristoyl)-N-acetyl-alpha-D-glucosamine; myristoyl-[acyl-carrier protein] + UDP-N-acetyl-alpha-D-glucosamine -> [acyl-carrier protein] + UDP-3-O-myristoyl-N-acetyl-alpha-D-glucosamine (higher specific activity than to (R,S)-3-hydroxymyristoyl-[acyl-carrier-protein])
Specific activity: 0.0000011 µmol/min/mg (S)-3-hydroxymyristoyl-[acyl-carrier-protein] as substrate); 0.000019 µmol/min/mg (S)-3-myristoyl-[acyl-carrier-protein] as substrate)
Cloning: overexpression in Escherichia coli

Lee, B.I.; Lee, J.Y.; Moon, J.; Han, B.W.; Suh, S.W. Crystallization and preliminary x-ray crystallographic analysis of UDP-N-acetylglucosamine acyltransferase from Helicobacter pylori (2002), Acta Crystallogr. Sect. D, 58, 864-866.
Organisms: Helicobacter pylori
Crystal structure: crystallized at 297 K using (NH4)2SO4 and Na/K tartrate as precipitants in the presence of a detergent, space group: P6322 with unit cell-parameters: a = b = 90.69, and c = 148.20 ANG

Sweet, C.R.; Williams, A.H.; Karbarz, M.J.; Werts, C.; Kalb, S.R.; Cotter, R.J.; Raetz, C.R. Enzymatic synthesis of lipid A molecules with four amide-linked acyl chains. LpxA acyltransferases selective for an analog of UDP-N-acetylglucosamine in which an amine replaces the 3"-hydroxyl group (2004), J. Biol. Chem., 279, 25411-25419.
Organisms: Acidithiobacillus ferrooxidans, Escherichia coli, Leptospira interrogans, Mesorhizobium loti
Protein: lpxA (Q6QHI7) [Acidithiobacillus ferrooxidans]
Reaction and mechanism: a (3R)-3-hydroxyacyl-[acyl-carrier protein] + UDP-N-acetyl-alpha-D-glucosamine = an [acyl-carrier protein] + a UDP-3-O-[(3R)-3-hydroxyacyl]-N-acetyl-alpha-D-glucosamine (mechanism involving essential His125) [Leptospira interrogans]
Natural substrates and products: (R)-3-hydroxydodecanoyl-[acyl-carrier protein] + UDP-2-acetamido-3-amino-2,3-dideoxy-alpha-D-glucopyranose -> [acyl-carrier protein] + UDP-3-N-(3-hydroxydodecanoyl)-2-acetamido-3-amino-2,3-dideoxy-alpha-D-glucopyranose (first step in lipid A biosynthesis pathway, lipid A is an unusual variant in this species containing 2,3-diamino-2,3-dideoxy-D-glucopyranose units) [Leptospira interrogans]; (R)-3-hydroxytetradecanoyl-[acyl-carrier protein] + UDP-2-acetamido-3-amino-2,3-dideoxy-alpha-D-glucopyranose -> [acyl-carrier protein] + UDP-3-N-(3-hydroxytetradecanoyl)-2-acetamido-3-amino-2,3-dideoxy-alpha-D-glucopyranose (first step in lipid A biosynthesis pathway, lipid A is an unusual variant in this species containing 2,3-diamino-2,3-dideoxy-D-glucopyranose units) [Mesorhizobium loti, Acidithiobacillus ferrooxidans]; (R)-3-hydroxytetradecanoyl-[acyl-carrier protein] + UDP-N-acetyl-alpha-D-glucosamine -> [acyl-carrier protein] + UDP-3-O-(3-hydroxytetradecanoyl)-N-acetyl-alpha-D-glucosamine [Escherichia coli]
Substrates and products: (R)-3-hydroxydecanoyl-[acyl-carrier protein] + UDP-2-acetamido-3-amino-2,3-dideoxy-alpha-D-glucopyranose -> [acyl-carrier protein] + UDP-3-N-(3-hydroxydecanoyl)-2-acetamido-3-amino-2,3-dideoxy-alpha-D-glucopyranose [Mesorhizobium loti]; (R)-3-hydroxydodecanoyl-[acyl-carrier protein] + UDP-2-acetamido-3-amino-2,3-dideoxy-alpha-D-glucopyranose -> [acyl-carrier protein] + UDP-3-N-(3-hydroxydodecanoyl)-2-acetamido-3-amino-2,3-dideoxy-alpha-D-glucopyranose [Mesorhizobium loti]; (R)-3-hydroxydodecanoyl-[acyl-carrier protein] + UDP-2-acetamido-3-amino-2,3-dideoxy-alpha-D-glucopyranose -> [acyl-carrier protein] + UDP-3-N-(3-hydroxydodecanoyl)-2-acetamido-3-amino-2,3-dideoxy-alpha-D-glucopyranose (the enzyme is absolute specific for 3-hydroxylauroyl-ACP as donor substrate) [Leptospira interrogans]; (R)-3-hydroxydodecanoyl-[acyl-carrier protein] + UDP-N-acetyl-alpha-D-glucosamine -> [acyl-carrier protein] + UDP-3-O-(3-hydroxydodecanoyl)-N-acetyl-alpha-D-glucosamine [Escherichia coli]; (R)-3-hydroxyhexadecanoyl-[acyl-carrier protein] + UDP-N-acetyl-alpha-D-glucosamine -> [acyl-carrier protein] + UDP-3-O-(3-hydroxyhexadecanoyl)-N-acetyl-alpha-D-glucosamine [Escherichia coli]; (R)-3-hydroxytetradecanoyl-[acyl-carrier protein] + UDP-2-acetamido-3-amino-2,3-dideoxy-alpha-D-glucopyranose -> [acyl-carrier protein] + UDP-3-N-(3-hydroxytetradecanoyl)-2-acetamido-3-amino-2,3-dideoxy-alpha-D-glucopyranose [Mesorhizobium loti]; (R)-3-hydroxytetradecanoyl-[acyl-carrier protein] + UDP-2-acetamido-3-amino-2,3-dideoxy-alpha-D-glucopyranose -> [acyl-carrier protein] + UDP-3-N-(3-hydroxytetradecanoyl)-2-acetamido-3-amino-2,3-dideoxy-alpha-D-glucopyranose (only in vitro) [Escherichia coli]; (R)-3-hydroxytetradecanoyl-[acyl-carrier protein] + UDP-2-acetamido-3-amino-2,3-dideoxy-alpha-D-glucopyranose -> [acyl-carrier protein] + UDP-3-N-(3-hydroxytetradecanoyl)-2-acetamido-3-amino-2,3-dideoxy-alpha-D-glucopyranose (specific for UDP-2-acetamido-3-amino-2,3-dideoxy-alpha-D-glucopyranose) [Acidithiobacillus ferrooxidans]; (R)-3-hydroxytetradecanoyl-[acyl-carrier protein] + UDP-N-acetyl-alpha-D-glucosamine -> [acyl-carrier protein] + UDP-3-O-(3-hydroxytetradecanoyl)-N-acetyl-alpha-D-glucosamine (low activity) [Acidithiobacillus ferrooxidans]; substrate specificity, lipid A structure overview [Acidithiobacillus ferrooxidans]; substrate specificity, no activity with UDP-2-acetamido-3-amino-2,3-dideoxy-alpha-D-glucopyranose due to lack of genes gnnA and gnnB, lipid A structure overview [Escherichia coli]; substrate specificity, no activity with UDP-N-acetylglucosamine, equally effective with 3-hydroxyacyl-ACP of different chain lengths, lipid A structure overview [Mesorhizobium loti]; substrate specificity, no activity with UDP-N-acetylglucosamine, lipid A structure overview [Leptospira interrogans]
Specific activity: activity of the recombinant enzyme [Acidithiobacillus ferrooxidans]; substrate specificity with different acyl acceptors [Mesorhizobium loti]; substrate specificity with different acyl acceptors, activity of the recombinant enzyme [Escherichia coli, Leptospira interrogans]
Variants: heterologous expression of Acidithiobacillus ferrooxidans' genes lpxA, gnnA, and gnnB results in occurence of UDP-2-acetamido-3-amino-2,3-dideoxy-alpha-D-glucopyranose utilizing activity in Escherichia coli cells with defective lpxA gene in vivo [Escherichia coli]
pH optimum: 8 (assay at) [Escherichia coli, Mesorhizobium loti, Leptospira interrogans, Acidithiobacillus ferrooxidans]
Temperature optimum: 30 °C (assay at) [Escherichia coli, Mesorhizobium loti, Leptospira interrogans, Acidithiobacillus ferrooxidans]
Cloning: gene lpxA, DNA and amino acid sequence determination and analysis, expression in Escherichia coli strain BL21(DE3) [Acidithiobacillus ferrooxidans]; gene lpxA, expression in Escherichia coli strain BL21(DE3) [Leptospira interrogans]; gene lpxA, expression in strain BL21(DE3) [Escherichia coli]
Names used: LpxA [Escherichia coli, Mesorhizobium loti, Leptospira interrogans, Acidithiobacillus ferrooxidans]

Lee, B.I.; Suh, S.W. Crystal structure of UDP-N-acetylglucosamine acyltransferase from Helicobacter pylori (2003), Proteins, 53, 772-774.
Organisms: Helicobacter pylori
Natural substrates and products: (R)-3-hydroxytetradecanoyl-[acyl-carrier protein] + UDP-N-acetyl-alpha-D-glucosamine -> [acyl-carrier protein] + UDP-3-O-(3-hydroxytetradecanoyl)-N-acetyl-alpha-D-glucosamine (first step in lipid A biosynthesis pathway)
Substrates and products: (R)-3-hydroxytetradecanoyl-[acyl-carrier protein] + UDP-N-acetyl-alpha-D-glucosamine -> [acyl-carrier protein] + UDP-3-O-(3-hydroxytetradecanoyl)-N-acetyl-alpha-D-glucosamine
Metals and ions: sulfate (2 ions per asymmetrical unit); Tartrate (1 ions per asymmetrical unit)
Subunits: enzyme structure contains a left-handed parallel beta-helix motif; trimer (3 * 29855, amino acid sequence and crystal structure determination)
Molecular weight: 29855 Da (3 * 29855, amino acid sequence and crystal structure determination)
Crystal structure: purified recombinant, C-terminally eight-residue-tagged enzyme, X-ray diffraction structure analysis at 2.1 A resolution, modeling of the enzyme complexed with [acyl-carrier protein]
Names used: LpxA; UDP-N-acetylglucosamine acyltransferase